Organism: Methylococcus capsulatus (strain ATCC 33009 / NCIMB 11132 / Bath)

Sub-pathway: dUMP from dCTP (dUTP route)
Step 1 of 2: dCTP deaminase, gene dcd (MCA0053), UniProt Q60CV1, EC 3.5.4.13
  dCTP + H2O + H(+) = dUTP + NH4(+) [RHEA:22680]
  Evidence for the pathway: by sequence model
Step 2 of 2: Deoxyuridine 5'-triphosphate nucleotidohydrolase, gene dut (MCA2783), UniProt Q603M1, EC 3.6.1.23
  dUTP + H2O = dUMP + diphosphate + H(+) [RHEA:10248]
  Cofactors: Mg(2+)
  Function: This enzyme is involved in nucleotide metabolism: it produces dUMP, the immediate precursor of thymidine nucleotides and it decreases the intracellular concentration of dUTP so that uracil cannot be incorporated into DNA.
  Evidence for the pathway: by sequence model

Pathway: dUMP biosynthesis (pyrimidine metabolism) in Methylococcus capsulatus (strain ATCC 33009 / NCIMB 11132 / Bath).
